nickel in Faecalibacterium prausnitzii
Subsystem of OptFlux repository model iFap484, a genome-scale metabolic model of Faecalibacterium prausnitzii. It holds 2 reactions and 13 genes.

reaction | equation | compartment | EC | gene rule | PMID
nickel transport via ABC system (uptake, periplasm) | ATP_C10H16N5O13P3 [cytosol] + H2O_H2O [cytosol] + nickel [extraorganism] → ADP_C10H15N5O10P2 [cytosol] + H+ [cytosol] + Phosphate_H3O4P [cytosol] + nickel [cytosol] | several | 3.6.3.24 | FAEPRAA2165_03229 and FAEPRAA2165_03228 and FAEPRAA2165_03227 and FAEPRAA2165_03226 and FAEPRAA2165_01278 and FAEPRAA2165_02789 and FAEPRAA2165_02790 and FAEPRAA2165_02948 and FAEPRAA2165_01277 and FAEPRAA2165_02788 and FAEPRAA2165_02949 | -
Nickle (Ni+2) ABC transporter (periplasm) | ATP_C10H16N5O13P3 [cytosol] + H2O_H2O [cytosol] + nickel [cytosol] → ADP_C10H15N5O10P2 [cytosol] + H+ [cytosol] + Phosphate_H3O4P [cytosol] + nickel [extraorganism] | several | 3.6.3.24 | FAEPRAA2165_00119 and FAEPRAA2165_03256 | -

Genes: FAEPRAA2165_03229, FAEPRAA2165_03228, FAEPRAA2165_03227, FAEPRAA2165_03226, FAEPRAA2165_01278, FAEPRAA2165_02789, FAEPRAA2165_02790, FAEPRAA2165_02948, FAEPRAA2165_01277, FAEPRAA2165_02788, FAEPRAA2165_02949, FAEPRAA2165_00119, FAEPRAA2165_03256